EC 1.13.11.74: 2-aminophenol 1,6-dioxygenase (BRENDA)
Reaction: 2-Aminophenol + O2 = 2-aminomuconate 6-semialdehyde
Class: Oxidoreductases > Acting on single donors with incorporation of molecular oxygen (oxygenases) > With incorporation of two atoms of oxygen
Synonyms: amnA, amnB, amnBA, APD
KEGG pathways: Aminobenzoate degradation; Microbial metabolism in diverse environments
MetaCyc pathways: 2-aminophenol degradation; 4-nitrotoluene degradation II

Protein in Pseudomonas oleovorans: amnA (O34137), amnB (O24680) (alpha subunit and beta subunit) [Davis 1999]; studied in [Lendenmann 1996, He 1999, Chatterjee 2021]
Natural substrates and products in Pseudomonas oleovorans: 2-aminophenol + O2 -> 2-aminomuconate 6-semialdehyde [Chatterjee 2021]
Substrates and products in Pseudomonas oleovorans: 2-aminophenol + O2 -> 2-aminomuconate 6-semialdehyde [Davis 1999, He 1999]; catechol + O2 -> ? (suicide substrate of 2-aminophenol 1,6-dioxygenase) [Davis 1999]; 2-amino-4-chlorophenol + O2 -> ? (15% activity compared to 2-aminophenol) [Lendenmann 1996]; 2-amino-m-cresol + O2 -> ? (1% activity compared to 2-aminophenol) [Lendenmann 1996]; 2-aminophenol + O2 -> 2-aminomuconate 6-semialdehyde (100% activity) [Lendenmann 1996]; 6-amino-m-cresol + O2 -> ? (25% activity compared to 2-aminophenol) [Lendenmann 1996]; catechol + O2 -> ? (13% activity compared to 2-aminophenol) [Lendenmann 1996]; 3-methylcatechol, 4-methylcatechol, 3-chlorocatechol, 4-chlorocatechol, 1,2,3-trihydroxybenzene, 1,2,4-trihydroxybenzene, 4-aminoresorcinol, 2-amino-p-cresol, 2,3-dihydroxybenzoic acid, protocatechuate, 2-methoxyphenol, 4-amino-3-hydroxybenzoic acid, 3-amino-4-hydroxybenzoic acid, 3-hydroxyanthranilic acid, and 4-amino-m-cresol are no substrates [Lendenmann 1996]; ternary iron(II)-2-aminophenolate complexes (TpPh,Me)FeII(2-amino-4-tert-butylphenolate) and (TpPh,Me)FeII(2-amino-4,6-di-tert-butylphenolate) closely mimic the active site structure of the enzyme and at the same time displays C-C cleavage activity [Chatterjee 2021]
Metals and ions in Pseudomonas oleovorans: Fe2+ (ferrous iron is the sole cofactor, 100% activity at 2 mM) [Lendenmann 1996]
Inhibitors (-) in Pseudomonas oleovorans: catechol (the activity of the enzyme is restored after removal of catechol and incubation with ascorbate and FeCl2) [Davis 1999]; 1,2,3-trihydroxybenzene (complete inhibition at 0.05 mM) [Lendenmann 1996]; 1,2,4-Trihydroxybenzene (complete inhibition at 0.05 mM) [Lendenmann 1996]; 2,2'-dipyridyl (complete inhibition at 2 mM) [Lendenmann 1996]; 2,3-Dihydroxybenzoic acid (20% inhibition at 0.05 mM) [Lendenmann 1996]; 2-amino-p-cresol (90% inhibition at 0.05 mM) [Lendenmann 1996]; 2-methoxyphenol (30% inhibition at 0.05 mM) [Lendenmann 1996]; 3-Amino-4-hydroxybenzoic acid (20% inhibition at 0.05 mM) [Lendenmann 1996]; 3-chlorocatechol (complete inhibition at 0.05 mM) [Lendenmann 1996]; 3-hydroxyanthranilic acid (20% inhibition at 0.05 mM) [Lendenmann 1996]; 3-methylcatechol (complete inhibition at 0.05 mM) [Lendenmann 1996]; 4-amino-3-hydroxybenzoic acid (30% inhibition at 0.05 mM) [Lendenmann 1996]; 4-amino-m-cresol (10% inhibition at 0.05 mM) [Lendenmann 1996]; 4-aminoresorcinol (complete inhibition at 0.05 mM) [Lendenmann 1996]; 4-Chlorocatechol (complete inhibition at 0.05 mM) [Lendenmann 1996]; 4-methylcatechol (complete inhibition at 0.05 mM) [Lendenmann 1996]; Ca2+ (84% residual activity at 2 mM) [Lendenmann 1996]; Cd2+ (complete inhibition at 2 mM) [Lendenmann 1996]; Co2+ (47% residual activity at 2 mM) [Lendenmann 1996]; EDTA (70% residual activity at 2 mM) [Lendenmann 1996]; Fe3+ (78% residual activity at 2 mM) [Lendenmann 1996]; H2O2 (complete inhibition at 1 mM) [Lendenmann 1996]; K3Fe(CN)6 (17% residual activity at 1 mM) [Lendenmann 1996]; Mg2+ (85% residual activity at 2 mM) [Lendenmann 1996]; Mn2+ (5% residual activity at 2 mM) [Lendenmann 1996]; Mo2+ (96% residual activity at 2 mM) [Lendenmann 1996]; Ni2+ (50% residual activity at 2 mM) [Lendenmann 1996]; nitrilotriacetic acid (86% residual activity at 2 mM) [Lendenmann 1996]; o-phenanthroline (1% residual activity at 2 mM) [Lendenmann 1996]; protocatechuate (20% inhibition at 0.05 mM) [Lendenmann 1996]; Zn2+ (complete inhibition at 2 mM) [Lendenmann 1996]
KM in Pseudomonas oleovorans: 0.0042 mM for 2-Aminophenol (in 50 mM Tris (pH 8.0) at 25°C) [Lendenmann 1996]; 0.71 mM for O2 (in 50 mM Tris (pH 8.0) at 25°C) [Lendenmann 1996]
kcat in Pseudomonas oleovorans: 147 s-1 for 2-Aminophenol (in 50 mM Tris (pH 8.0) at 25°C) [Lendenmann 1996]
Specific activity in Pseudomonas oleovorans: 1.5 µmol/min/mg (crude extract, in 50 mM Tris (pH 8.0) at 25°C) [Lendenmann 1996]; 21.6 µmol/min/mg (purified enzyme, in 50 mM Tris (pH 8.0) at 25°C) [Lendenmann 1996]
Subunits in Pseudomonas oleovorans: heterodimer (2 * 39000 + 2 * 35000, SDS-PAGE) [Lendenmann 1996]
Molecular weight in Pseudomonas oleovorans: 35000 Da (2 * 39000 + 2 * 35000, SDS-PAGE) [Lendenmann 1996]; 39000 Da (2 * 39000 + 2 * 35000, SDS-PAGE) [Lendenmann 1996]; 140000 Da (gel filtration) [Lendenmann 1996]
pH optimum in Pseudomonas oleovorans: 7-9 [Lendenmann 1996, He 1999]
pH range in Pseudomonas oleovorans: 5.5-10.5 [Lendenmann 1996]
Thermal stability in Pseudomonas oleovorans: 60 °C (the enzyme loses 50% of its activity upon incubation at 60°C for 5 min) [Lendenmann 1996]
Stability in Pseudomonas oleovorans: dialysis against 50 mM MOPS (pH 7.3) containing ethanol (10% [v/v]) for 24 h abolishes 95% of the activity of 2-aminophenol 1,6-dioxygenase [Lendenmann 1996]
Storage in Pseudomonas oleovorans: -20°C, purified enzyme in 50 mM MOPS at pH 7.3 in the presence of 10% (v/v) glycerol, several months, no loss of activity [Lendenmann 1996]
Cloning in Pseudomonas oleovorans: expressed in Escherichia coli [Davis 1999]; expressed in Escherichia coli DH5alpha cells [He 1999]
Purification in Pseudomonas oleovorans: ethanol precipitation, MonoQ column chromatography, and Sephacryl S-300 gel filtration [Lendenmann 1996]; partial purification [He 1999]
Names used in Pseudomonas oleovorans: amnA (alpha-subunit) [Davis 1999]; amnB (beta-subunit) [Davis 1999]; 2-aminophenol-1,6-dioxygenase [Chatterjee 2021]; APD [Chatterjee 2021]

Protein in Pseudomonas sp.: studied in [Takenaka 2000, Takenaka 1997]
Substrates and products in Pseudomonas sp.: 2-aminophenol + O2 -> 2-aminomuconate 6-semialdehyde [Takenaka 2000]; 2-amino-4,5-dimethylphenol + O2 -> ? (1.3% activity compared to 2-aminophenol) [Takenaka 1997]; 2-amino-4-chlorophenol + O2 -> ? (6.8% activity compared to 2-aminophenol) [Takenaka 1997]; 2-amino-m-cresol + O2 -> ? (4.4% activity compared to 2-aminophenol) [Takenaka 1997]; 2-amino-p-cresol + O2 -> ? (10% activity compared to 2-aminophenol) [Takenaka 1997]; 2-aminophenol + O2 -> 2-aminomuconate 6-semialdehyde (100% activity) [Takenaka 1997]; 6-amino-m-cresol + O2 -> ? (19.1% activity compared to 2-aminophenol) [Takenaka 1997]; no activity with phenol, o-, m-, or p-cresol, aniline, o-, m-, or p-aminobenzoic acid, o-, m-, or p-phenylenediamine, protocatechuic acid, 2,3-dihydroxybenzoic acid, 3-aminophenol, 4-aminophenol, 2-amino-4-isopropylphenol, 2-amino-tert-butylphenol, 3-aminophenazin-2-ol, 2-amino-4-nitrophenol, 2-amino-5-nitrophenol, 3-amino-4-hydroxybenzoic acid, or 4-amino-3-hydroxybenzoic acid, amidol and 3-hydroxyanthralinic acid [Takenaka 1997]
Metals and ions in Pseudomonas sp.: Fe2+ (the enzyme contains 0.98 mol of Fe2+ per mol of protein) [Takenaka 1997]
Inhibitors (-) in Pseudomonas sp.: 1,2,4-Trihydroxybenzene (noncompetitive inhibition) [Takenaka 1997]; 2,2'-dipyridyl (complete inhibition at 0.5 mM) [Takenaka 1997]; 3-chlorocatechol (competitive inhibition) [Takenaka 1997]; 3-fluorocatechol (noncompetitive inhibition) [Takenaka 1997]; 3-methylcatechol (noncompetitive inhibition) [Takenaka 1997]; 4-aminoresorcinol (noncompetitive inhibition) [Takenaka 1997]; 4-Chlorocatechol (competitive inhibition) [Takenaka 1997]; 4-methylcatechol (uncompetitive inhibition) [Takenaka 1997]; 5,5'-dithiobis-(2-nitrobenzoic acid) (complete inhibition at 0.5 mM) [Takenaka 1997]; AgNO3 (6% residual activity at 0.5 mM) [Takenaka 1997]; catechol (noncompetitive inhibition) [Takenaka 1997]; CuSO4 (complete inhibition at 0.1 mM) [Takenaka 1997]; EDTA (complete inhibition at 0.5 mM) [Takenaka 1997]; FeCl3 (complete inhibition at 0.5 mM) [Takenaka 1997]; FeSO4(NH4)2SO4 (78% residual activity at 0.5 mM) [Takenaka 1997]; HgCl2 (12% residual activity at 0.5 mM) [Takenaka 1997]; iodoacetate (40% residual activity at 0.5 mM) [Takenaka 1997]; K3Fe(CN)6 (14% residual activity at 0.5 mM) [Takenaka 1997]; MgSO4 (79% residual activity at 0.5 mM) [Takenaka 1997]; MnCl2 (53% residual activity at 0.5 mM) [Takenaka 1997]; not inhibited by FeSO4 [Takenaka 1997]; N-ethylmaleimide (83% residual activity at 0.5 mM) [Takenaka 1997]; NaN3 (complete inhibition at 0.5 mM) [Takenaka 1997]; o-phenanthroline (26% residual activity at 0.5 mM) [Takenaka 1997]; p-chloromercuribenzoic acid (65% residual activity at 0.5 mM) [Takenaka 1997]; pyrogallol (noncompetitive inhibition) [Takenaka 1997]; Tiron (complete inhibition at 0.5 mM) [Takenaka 1997]
Ki in Pseudomonas sp.: 0.0054 mM for 3-fluorocatechol (pH and temperature not specified in the publication) [Takenaka 1997]; 0.0067 mM for 3-chlorocatechol (pH and temperature not specified in the publication) [Takenaka 1997]; 0.0068 mM for 3-methylcatechol (pH and temperature not specified in the publication) [Takenaka 1997]; 0.0084 mM for pyrogallol (pH and temperature not specified in the publication) [Takenaka 1997]; 0.0091 mM for 4-aminoresorcinol (pH and temperature not specified in the publication) [Takenaka 1997]; 0.0095 mM for 4-methylcatechol (pH and temperature not specified in the publication) [Takenaka 1997]; 0.0104 mM for catechol (pH and temperature not specified in the publication) [Takenaka 1997]; 0.0104 mM for 4-Chlorocatechol (pH and temperature not specified in the publication) [Takenaka 1997]; 0.063 mM for 1,2,4-Trihydroxybenzene (pH and temperature not specified in the publication) [Takenaka 1997]
KM in Pseudomonas sp.: 0.0467 mM for 2-Aminophenol (pH and temperature not specified in the publication) [Takenaka 1997]
Source tissue in Pseudomonas sp.: culture condition:2-aminophenol-grown cell [Takenaka 1997]
Subunits in Pseudomonas sp.: heterotetramer [Takenaka 2000]; heterotetramer (2 * 40000 + 2 * 32000, SDS-PAGE) [Takenaka 1997]
Molecular weight in Pseudomonas sp.: 32000 Da (2 * 40000 + 2 * 32000, SDS-PAGE) [Takenaka 1997]; 40000 Da (2 * 40000 + 2 * 32000, SDS-PAGE) [Takenaka 1997]; 140000 Da (gel filtration) [Takenaka 1997]
Cloning in Pseudomonas sp.: expressed in Escherichia coli XL-1 Blue cells [Takenaka 2000]; expressed in Escherichia coli JM109 cells [Takenaka 1997]
Purification in Pseudomonas sp.: acetone precipitation, DE52-cellulose column chromatography, DEAE-cellulofine A-500 column chromatography, and gel filtration [Takenaka 1997]
Names used in Pseudomonas sp.: amnBA [Takenaka 2000]; amnA (subunit alpha) [Takenaka 1997]; amnB (subunit beta) [Takenaka 1997]

Protein in Comamonas testosteroni: studied in [Li 2013]; cnbCa (Q6J1Z5), cnbCb (Q6J1Z6) (subunit alpha and catalytic subunit beta) [Li 2012, Wu 2005]
Natural substrates and products in Comamonas testosteroni: 2-aminophenol + O2 -> 2-aminomuconate 6-semialdehyde [Li 2013, Li 2012]; 2-amino-5-chlorophenol + O2 -> ? (68% activity compared to 2-aminophenol) [Wu 2005]; 2-aminophenol + O2 -> 2-aminomuconate 6-semialdehyde (100% activity) [Wu 2005]
Substrates and products in Comamonas testosteroni: 5% activity with catechol [Wu 2005]; protocatechuate + O2 -> ? (33% activity compared to 2-aminophenol) [Wu 2005]
Metals and ions in Comamonas testosteroni: Fe2+ (the enzyme contains Fe2+) [Li 2013]
Inhibitors (-) in Comamonas testosteroni: 4-nitrocatechol (suicide inhibitor, the enzyme completely loses its activity towards 2-aminophenol after incubation with 4-nitrocatechol for 100 s) [Li 2013]; catechol (the enzyme completely loses its activity towards 2-aminophenol after incubation with catechol for 100 s) [Li 2013]; 4-nitrocatechol (suicide inhibitor) [Li 2012]; Ca2+ (79.4% residual activity at 2 mM) [Wu 2005]; Cd2+ (abolishes enzyme activity completely at 2 mM) [Wu 2005]; Co2+ (abolishes enzyme activity completely at 2 mM) [Wu 2005]; Cu2+ (2.9% residual activity at 2 mM) [Wu 2005]; EDTA [Wu 2005]; Fe2+ (57.4% residual activity at 2 mM) [Wu 2005]; Fe3+ (4.4% residual activity at 2 mM) [Wu 2005]; H2O2 (abolishes enzyme activity completely at 2 mM) [Wu 2005]; K3Fe(CN)6 (41.2% residual activity at 2 mM) [Wu 2005]; Mg2+ (91.2% residual activity at 2 mM) [Wu 2005]; Mn2+ (30.9% residual activity at 2 mM) [Wu 2005]; Ni2+ (abolishes enzyme activity completely at 2 mM) [Wu 2005]; Zn2+ (abolishes enzyme activity completely at 2 mM) [Wu 2005]
IC50 in Comamonas testosteroni: 2 mM for EDTA (in 10 mM sodium phosphate buffer, at pH 8.0 and 22°C) [Wu 2005]
KM in Comamonas testosteroni: 0.0171 mM for 2-Aminophenol (at pH 8.0, temperature not specified in the publication) [Li 2013]; 0.0775 mM for O2 (at pH 8.0, temperature not specified in the publication) [Li 2013]; 0.00077 mM for 2-amino-5-chlorophenol (in 10 mM sodium phosphate buffer, at pH 8.0 and 22°C) [Wu 2005]; 0.00089 mM for 2-Aminophenol (in 10 mM sodium phosphate buffer, at pH 8.0 and 22°C) [Wu 2005]
Variants in Comamonas testosteroni: E251A (inactive) [Li 2013]; H13A (inactive) [Li 2013]; H195Q (inactive) [Li 2013]; H62A (inactive) [Li 2013]; Y129F (inactive) [Li 2013]
Subunits in Comamonas testosteroni: heterotetramer [Li 2013]; heterotetramer (2 * 35000 + 2 * 29000, calculated from amino acid sequence) [Li 2012]; heterotetramer (2 * 35000 + 2 * 30000, SDS-PAGE) [Li 2012]; heterotetramer (2 * 38000 + 2 * 33000, SDS-PAGE) [Wu 2005]
Molecular weight in Comamonas testosteroni: 29000 Da (2 * 35000 + 2 * 29000, calculated from amino acid sequence) [Li 2012]; 30000 Da (2 * 35000 + 2 * 30000, SDS-PAGE) [Li 2012]; 35000 Da (2 * 35000 + 2 * 29000, calculated from amino acid sequence) [Li 2012]; 35000 Da (2 * 35000 + 2 * 30000, SDS-PAGE) [Li 2012]; 140000 Da (gel filtration) [Li 2012]; 33000 Da (2 * 38000 + 2 * 33000, SDS-PAGE) [Wu 2005]; 38000 Da (2 * 38000 + 2 * 33000, SDS-PAGE) [Wu 2005]; 130000 Da (gel filtration) [Wu 2005]
Crystal structure in Comamonas testosteroni: in complex with (4Z,6Z)-3-iminooxepin-2(3H)-one, 2-aminomuconic 6-semialdehyde and 4-nitrocatechol, hanging drop vapor diffusion method, using 25% (w/v) PEG 3350, 0.2 mM sodium chloride, 0.1 M sodium cacodylate pH 6.5 [Li 2013]; holoenzyme, with FeII and in complexes with the substrate 2-aminophenol and the suicide inhibitor 4-nitrocatechol, hanging drop vapor diffusion method, using 0.1 M sodium cacodylate pH 6.5, 25% (w/v) PEG 3350, 0.2 M sodium chloride [Li 2012]
Cloning in Comamonas testosteroni: expressed in Escherichia coli BL21(DE3) cells [Li 2013, Wu 2005]
Purification in Comamonas testosteroni: ammonium sulfate precipitation, Mono Q column chromatography, and Superdex 200 gel filtration [Li 2012, Wu 2005]
Names used in Comamonas testosteroni: APD [Li 2013, Li 2012]

Protein in Pseudomonas oleovorans JS45: amnA (O34137), amnB (O24680) (alpha subunit and beta subunit) [Davis 1999]; studied in [Lendenmann 1996, He 1999, Chatterjee 2021]
Natural substrates and products in Pseudomonas oleovorans JS45: 2-aminophenol + O2 -> 2-aminomuconate 6-semialdehyde [Chatterjee 2021]
Substrates and products in Pseudomonas oleovorans JS45: 2-aminophenol + O2 -> 2-aminomuconate 6-semialdehyde [Davis 1999, He 1999]; catechol + O2 -> ? (suicide substrate of 2-aminophenol 1,6-dioxygenase) [Davis 1999]; 2-amino-4-chlorophenol + O2 -> ? (15% activity compared to 2-aminophenol) [Lendenmann 1996]; 2-amino-m-cresol + O2 -> ? (1% activity compared to 2-aminophenol) [Lendenmann 1996]; 2-aminophenol + O2 -> 2-aminomuconate 6-semialdehyde (100% activity) [Lendenmann 1996]; catechol + O2 -> ? (13% activity compared to 2-aminophenol) [Lendenmann 1996]; 3-methylcatechol, 4-methylcatechol, 3-chlorocatechol, 4-chlorocatechol, 1,2,3-trihydroxybenzene, 1,2,4-trihydroxybenzene, 4-aminoresorcinol, 2-amino-p-cresol, 2,3-dihydroxybenzoic acid, protocatechuate, 2-methoxyphenol, 4-amino-3-hydroxybenzoic acid, 3-amino-4-hydroxybenzoic acid, 3-hydroxyanthranilic acid, and 4-amino-m-cresol are no substrates [Lendenmann 1996]; ternary iron(II)-2-aminophenolate complexes (TpPh,Me)FeII(2-amino-4-tert-butylphenolate) and (TpPh,Me)FeII(2-amino-4,6-di-tert-butylphenolate) closely mimic the active site structure of the enzyme and at the same time displays C-C cleavage activity [Chatterjee 2021]

Protein in Pseudomonas sp. Ap-3: studied in [Takenaka 2000, Takenaka 1997]
Substrates and products in Pseudomonas sp. Ap-3: 2-aminophenol + O2 -> 2-aminomuconate 6-semialdehyde [Takenaka 2000]; 2-amino-4,5-dimethylphenol + O2 -> ? (1.3% activity compared to 2-aminophenol) [Takenaka 1997]; 2-amino-4-chlorophenol + O2 -> ? (6.8% activity compared to 2-aminophenol) [Takenaka 1997]; 2-amino-p-cresol + O2 -> ? (10% activity compared to 2-aminophenol) [Takenaka 1997]; 2-aminophenol + O2 -> 2-aminomuconate 6-semialdehyde (100% activity) [Takenaka 1997]; no activity with phenol, o-, m-, or p-cresol, aniline, o-, m-, or p-aminobenzoic acid, o-, m-, or p-phenylenediamine, protocatechuic acid, 2,3-dihydroxybenzoic acid, 3-aminophenol, 4-aminophenol, 2-amino-4-isopropylphenol, 2-amino-tert-butylphenol, 3-aminophenazin-2-ol, 2-amino-4-nitrophenol, 2-amino-5-nitrophenol, 3-amino-4-hydroxybenzoic acid, or 4-amino-3-hydroxybenzoic acid, amidol and 3-hydroxyanthralinic acid [Takenaka 1997]

Protein in Comamonas testosteroni CNB-1: studied in [Li 2013]; cnbCa (Q6J1Z5), cnbCb (Q6J1Z6) (subunit alpha and catalytic subunit beta) [Li 2012, Wu 2005]
Natural substrates and products in Comamonas testosteroni CNB-1: 2-aminophenol + O2 -> 2-aminomuconate 6-semialdehyde [Li 2013, Li 2012]; 2-amino-5-chlorophenol + O2 -> ? (68% activity compared to 2-aminophenol) [Wu 2005]; 2-aminophenol + O2 -> 2-aminomuconate 6-semialdehyde (100% activity) [Wu 2005]
Substrates and products in Comamonas testosteroni CNB-1: 5% activity with catechol [Wu 2005]; protocatechuate + O2 -> ? (33% activity compared to 2-aminophenol) [Wu 2005]

References:
[Takenaka 2000] Takenaka, S.; Murakami, S.; Kim, Y.J.; Aoki, K. Complete nucleotide sequence and functional analysis of the genes for 2-aminophenol metabolism from Pseudomonas sp. AP-3 (2000), Arch. Microbiol., 174, 265-272.
[Li 2013] Li, d.e..F.; Zhang, J.Y.; Hou, Y.J.; Liu, L.; Hu, Y.; Liu, S.J.; Wang, d.a..C.; Liu, W. Structures of aminophenol dioxygenase in complex with intermediate, product and inhibitor (2013), Acta Crystallogr. Sect. D, 69, 32-43.
[Li 2012] Li, D.F.; Zhang, J.Y.; Hou, Y.; Liu, L.; Liu, S.J.; Liu, W. Crystallization and preliminary crystallographic analysis of 2-aminophenol 1,6-dioxygenase complexed with substrate and with an inhibitor (2012), Acta Crystallogr. Sect. F, 68, 1337-1340.
[Davis 1999] Davis, J.K.; He, Z.; Somerville, C.C.; Spain, J.C. Genetic and biochemical comparison of 2-aminophenol 1,6-dioxygenase of Pseudomonas pseudoalcaligenes JS45 to meta-cleavage dioxygenases: divergent evolution of 2-aminophenol meta-cleavage pathway (1999), Arch. Microbiol., 172, 330-339.
[Wu 2005] Wu, J.F.; Sun, C.W.; Jiang, C.Y.; Liu, Z.P.; Liu, S.J. A novel 2-aminophenol 1,6-dioxygenase involved in the degradation of p-chloronitrobenzene by Comamonas strain CNB-1: purification, properties, genetic cloning and expression in Escherichia coli (2005), Arch. Microbiol., 183, 1-8.
[Lendenmann 1996] Lendenmann, U.; Spain, J.C. 2-Aminophenol 1,6-dioxygenase: a novel aromatic ring cleavage enzyme purified from Pseudomonas pseudoalcaligenes JS45 (1996), J. Bacteriol., 178, 6227-6232.
[Takenaka 1997] Takenaka, S.; Murakami, S.; Shinke, R.; Hatakeyama, K.; Yukawa, H.; Aoki, K. Novel genes encoding 2-aminophenol 1,6-dioxygenase from Pseudomonas species AP-3 growing on 2-aminophenol and catalytic properties of the purified enzyme (1997), J. Biol. Chem., 272, 14727-14732.
[He 1999] He, Z.; Spain, J. Preparation of 2-aminomuconate from 2-aminophenol by coupled enzymatic dioxygenation and dehydrogenation reactions (1999), J. Ind. Microbiol. Biotechnol., 23, 138-142.
[Chatterjee 2021] Chatterjee, S.; Banerjee, S.; Jana, R.D.; Bhattacharya, S.; Chakraborty, B.; Jannuzzi, S.A.V. Tuning the stereoelectronic factors of iron(II)-2-aminophenolate complexes for the reaction with dioxygen oxygenolytic C-C bond cleavage vs. oxidation of complex (2021), Dalton Trans., 50, 1901-1912 .